MNXR122112: 15-cis-phytoene desaturase

Reaction: all-trans-phytofluene + a reduced two electron carrier = 15-cis-phytoene + Acceptor
Not balanced or not checked.
Compounds:
- all-trans-phytofluene (MNXM1364456; chebi:28129), C40H62, charge 0, SMILES CC(C)=CCC/C(C)=C/CC/C(C)=C/C=C/C(C)=C/C=C/C=C(\C)CC/C=C(\C)CC/C=C(\C)CCC=C(C)C
- a reduced two electron carrier (MNXM36; metacycM:Donor-H2), H4*, charge 0, SMILES [H][*]([H])([H])[H]
- 15-cis-phytoene (MNXM1370262; chebi:27787), C40H64, charge 0, SMILES CC(C)=CCC/C(C)=C/CC/C(C)=C/CC/C(C)=C/C=C\C=C(/C)CC/C=C(\C)CC/C=C(\C)CCC=C(C)C
- Acceptor (MNXM8975; keggC:C00028)
EC numbers: 1.3.99.-

The same reaction in each source database:
- MetaCyc RXN-8023 (15-cis-phytoene desaturase): 15-cis-phytoene + an oxidized electron carrier => all-trans phytofluene + a reduced two electron carrier
- ModelSEED rxn24571 (15-cis-phytoene desaturase; RXN-8023.c): 15-cis-Phytoene + Acceptor = Phytofluene + Donor-H2
